C17orf85: innate immunity interactions
Curated in InnateDB. Organism: Homo sapiens.

APP physically associates with C17orf85 (physical association). protein array, PMID 21832049
BMI1 physically associates with C17orf85 (protein ELG) (physical association). coimmunoprecipitation, epithelial cell, prostate gland, PMID 24457600
RNF2 (RING1B) physically associates with C17orf85 (physical association). anti bait coimmunoprecipitation, epithelial cell, prostate gland, PMID 24457600